Pathway figure: Signal transduction pathways and targets in paediatric Burkitt lymphoma
Paper: PMC5435544
Candidate Homo sapiens genes, from OCR of the figure and alias matching: CD80, IRAK1, IFNAR2, APP, IFNAR1, TRAF6, IRAK4, IKBKB, NFKBIA, MAP3K7, MAP2K1, MAPK11, STAT1, FASLG, IL1A, TNFRSF1A, RAF1, MAP4K4, MAPK9, MAPKAPK2, MAPKAPK3
